Reaction: ADP-L-glycero-beta-D-manno-heptose + phospho-heptosyl-heptosyl-Kdo2-lipidA = H(+) + ADP + inner core oligosaccharide-lipid A
Mass and charge balanced.

The same reaction in each source database:
- BiGG: ADP C10H12N5O10P2 + H+ + Heptosyl-phospho-heptosyl-heptosyl-kdo2-lipidA = ADP-L-glycero-D-manno-heptose + Phospho-heptosyl-heptosyl-kdo2-lipidA
- ModelSEED: ADP-L-glycero-D-manno-heptose + phospho-heptosyl-heptosyl-kdo2-lipidA = ADP + heptosyl-phospho-heptosyl-heptosyl-kdo2-lipidA

Names: Heptosyltransferase III (LPS core synthesis); heptosyltransferase III (LPS core synthesis); HEPT3

Source identifiers: BiGG HEPT3, ModelSEED rxn08712
MetaNetX MNXR100606
